An enzyme

Reaction:
  (1) taxusin + [reduced NADPH---hemoprotein reductase] + O2 = 7beta-hydroxytaxusin + [oxidized NADPH---hemoprotein reductase] + H2O
  (2) 2alpha-hydroxytaxusin + [reduced NADPH---hemoprotein reductase] + O2 = 2alpha,7beta-dihydroxytaxusin + [oxidized NADPH---hemoprotein reductase] + H2O

Reactions in KEGG:
  Taxusin + [Reduced NADPH---hemoprotein reductase] + Oxygen <=> 7beta-Hydroxytaxusin + [Oxidized NADPH---hemoprotein reductase] + H2O (R09868)
  2alpha-Hydroxytaxusin + [Reduced NADPH---hemoprotein reductase] + Oxygen <=> 2alpha,7beta-Dihydroxytaxusin + [Oxidized NADPH---hemoprotein reductase] + H2O (R13018)

Substrates:
  taxusin; [reduced NADPH---hemoprotein reductase]; O2; 2alpha-hydroxytaxusin

Products:
  7beta-hydroxytaxusin; [oxidized NADPH---hemoprotein reductase]; H2O; 2alpha,7beta-dihydroxytaxusin

The enzyme described above: taxoid 7beta-hydroxylase
EC 1.14.14.182
Class: Oxidoreductases > Acting on paired donors, with incorporation or reduction of molecular oxygen > With reduced flavin or flavoprotein as one donor, and incorporation of one atom of oxygen into the other donor
Systematic name: taxusin, [reduced NADPH---hemoprotein reductase]:oxygen 7-oxidoreductase

Comment:
  A cytochrome P-450 (heme-thiolate) protein from the yew tree Taxus cuspidata. Does not act on earlier intermediates in taxol biosynthesis.

Orthologs:
  taxoid 7beta-hydroxylase (T7H, K21720)

History:
  EC 1.14.14.182 created 2012 as EC 1.14.13.147, transferred 2022 to EC 1.14.14.182

References:
  Chau M et al. Taxol biosynthesis: Molecular cloning and characterization of a cytochrome P450 taxoid 7 beta-hydroxylase. Chem Biol 11:663-72 (2004) PMID:15157877
  Chau M and Croteau R. Molecular cloning and characterization of a cytochrome P450 taxoid 2alpha-hydroxylase involved in Taxol biosynthesis. Arch Biochem Biophys 427:48-57 (2004) PMID:15178487
